Organism: Homo sapiens

Ligands in cell-cell communication lists:
CD320 (CD320 antigen): listed by NicheNet v2
LRP2 (Low-density lipoprotein receptor-related protein 2): listed by Baccin 2019 (via LIANA); most lists have ligand and receptor the other way round
SIRPA (Tyrosine-protein phosphatase non-receptor type substrate 1): listed by NicheNet v2

Receptor: LRPAP1
Protein name: Alpha-2-macroglobulin receptor-associated protein